Organism: Homo sapiens
Source: CancerGeneCensus, chr band

Members (6):
BTG2, ELF3, ELK4, MDM4, PTPRC, SLC45A3

Category: 1q32.1